EC 3.4.21.92: endopeptidase Clp (part 2 of 2)

Reaction catalysed:
- Hydrolysis of proteins to small peptides in the presence of ATP and magnesium. alpha-casein is the usual test substrate. In the absence of ATP, only oligopeptides shorter than five residues are hydrolyzed (such as succinyl-Leu-Tyr-|-NHMec, and Leu-Tyr-Leu-|-Tyr-Trp, in which cleavage of the -Tyr-|-Leu- and -Tyr-|-Trp bonds also occurs)
Other names: caseinolytic protease; endopeptidase Ti; protease Ti
Comments:
- Belongs to peptidase family S14.
Class: Hydrolases (EC 3.-.-.-) > Acting on peptide bonds (peptidases) (EC 3.4.-.-) > Serine endopeptidases (EC 3.4.21.-)

- Limosilactobacillus reuteri (strain DSM 20016) (Lactobacillus reuteri): clpP (A5VII4)
- Limosilactobacillus reuteri subsp. reuteri (strain JCM 1112) (Lactobacillus reuteri): clpP (B2G613)
- Liriodendron tulipifera (Tuliptree) (Tulip poplar): clpP (Q0G9J4)
- Listeria innocua serovar 6a (strain ATCC BAA-680 / CLIP 11262): clpP (Q928C4)
- Listeria monocytogenes serotype 4b (strain F2365): clpP (Q71WV9)
- Listeria monocytogenes serovar 1/2a (strain ATCC BAA-679 / EGD-e): clpP (Q9RQI6)
- Lobularia maritima (Sweet alyssum) (Alyssum maritimum): clpP (A4QLL9)
- Lotus japonicus (Lotus corniculatus var. japonicus): clpP (Q9BBQ9)
- Lysinibacillus sphaericus (strain C3-41): clpP (B1HVR0)
- Macrococcoides caseolyticum (strain JCSC5402) (Macrococcus caseolyticus): clpP (B9EAG5)
- Magnetococcus marinus (strain ATCC BAA-1437 / JCM 17883 / MC-1): clpP (A0LDT4)
- Mannheimia succiniciproducens (strain KCTC 0769BP / MBEL55E): clpP (Q65RF6)
- Marchantia polymorpha (Common liverwort) (Marchantia aquatica): clpP (P12208)
- Maricaulis maris (strain MCS10) (Caulobacter maris): clpP (Q0AQ07)
- Marinomonas sp. (strain MWYL1): clpP (A6VW20)
- Mesorhizobium japonicum (strain LMG 29417 / CECT 9101 / MAFF 303099) (Mesorhizobium loti (strain MAFF 303099)): clpP1 (Q98M38), clpP2 (Q982V6)
- Mesostigma viride (Green alga): clpP (Q9MUV8)
- Methylibium petroleiphilum (strain ATCC BAA-1232 / LMG 22953 / PM1): clpP (A2SFB5)
- Methylobacillus flagellatus (strain ATCC 51484 / DSM 6875 / VKM B-1610 / KT): clpP (Q1H1G0)
- Methylobacterium nodulans (strain LMG 21967 / CNCM I-2342 / ORS 2060): clpP (B8IN26)
- Methylobacterium radiotolerans (strain ATCC 27329 / DSM 1819 / JCM 2831 / NBRC 15690 / NCIMB 10815 / 0-1): clpP (B1LW28)
- Methylococcus capsulatus (strain ATCC 33009 / NCIMB 11132 / Bath): clpP1 (Q60C68), clpP2 (Q60BE8)
- Methylorubrum extorquens (strain CM4 / NCIMB 13688) (Methylobacterium extorquens): clpP (B7KNT0)
- Methylorubrum extorquens (strain PA1) (Methylobacterium extorquens): clpP (A9W5F5)
- Methylorubrum populi (strain ATCC BAA-705 / NCIMB 13946 / BJ001) (Methylobacterium populi): clpP (B1Z9C7)
- Moorella thermoacetica (strain ATCC 39073 / JCM 9320): clpP (Q2RL31)
- Morus indica (Mulberry): clpP (Q09WZ2)
- Mus musculus (Mouse): Clpp (O88696)
- Mycobacterium bovis (strain ATCC BAA-935 / AF2122/97): clpP1 (P0A527), clpP2 (P63784)
- Mycobacterium leprae (strain TN): clpP1 (Q9CBY3), clpP2 (Q9CBY4)
- Mycobacterium tuberculosis (strain ATCC 25618 / H37Rv): clpP1 (P9WPC5), clpP2 (P9WPC3)
- Mycobacterium tuberculosis (strain CDC 1551 / Oshkosh): clpP1 (P9WPC4), clpP2 (P9WPC2)
- Mycolicibacterium paratuberculosis (strain ATCC BAA-968 / K-10) (Mycobacterium paratuberculosis): clpP1 (Q73XM9), clpP2 (Q73XM8)
- Myxococcus xanthus: clpP2 (Q9X5N0)
- Myxococcus xanthus (strain DK1622): clpP1 (Q1DAT0), clpP2 (O30612)
- Nandina domestica (Heavenly bamboo): clpP (Q09FT6)
- Nasturtium officinale (Watercress) (Rorippa nasturtium-aquaticum): clpP (A4QLV8)
- Natranaerobius thermophilus (strain ATCC BAA-1301 / DSM 18059 / JW/NM-WN-LF): clpP (B2A158)
- Neisseria gonorrhoeae (strain ATCC 700825 / FA 1090): clpP (Q5F914)
- Neisseria meningitidis serogroup A / serotype 4A (strain DSM 15465 / Z2491): clpP (Q9JU33)
- Neisseria meningitidis serogroup B (strain ATCC BAA-335 / MC58): clpP (Q9JZ38)
- Neisseria meningitidis serogroup C (strain 053442): clpP (A9LZN9)
- Neisseria meningitidis serogroup C / serotype 2a (strain ATCC 700532 / DSM 15464 / FAM18): clpP (A1KUD9)
- Nephroselmis olivacea (Green alga): clpP (Q9TL09)
- Nicotiana sylvestris (Wood tobacco) (South American tobacco): clpP (Q3C1K4)
- Nicotiana tabacum (Common tobacco): clpP (P12210)
- Nicotiana tomentosiformis (Tobacco): clpP (Q33C07)
- Nitratidesulfovibrio vulgaris (strain ATCC 29579 / DSM 644 / CCUG 34227 / NCIMB 8303 / VKM B-1760 / Hildenborough) (Desulfovibrio vulgaris): clpP (Q72CE8)
- Nitratidesulfovibrio vulgaris (strain DP4) (Desulfovibrio vulgaris): clpP (A1VE85)
- Nitratidesulfovibrio vulgaris (strain DSM 19637 / Miyazaki F) (Desulfovibrio vulgaris): clpP (B8DNL4)
- Nitratiruptor sp. (strain SB155-2): clpP (A6Q1C1)
- Nitrobacter hamburgensis (strain DSM 10229 / NCIMB 13809 / X14): clpP (Q1QL76)
- Nitrobacter winogradskyi (strain ATCC 25391 / DSM 10237 / CIP 104748 / NCIMB 11846 / Nb-255): clpP (Q3SRD2)
- Nitrosococcus oceani (strain ATCC 19707 / BCRC 17464 / JCM 30415 / NCIMB 11848 / C-107): clpP (Q3JAJ8)
- Nitrosomonas europaea (strain ATCC 19718 / CIP 103999 / KCTC 2705 / NBRC 14298): clpP (Q82Y57)
- Nitrosomonas eutropha (strain DSM 101675 / C91 / Nm57): clpP (Q0AJI2)
- Nitrosospira multiformis (strain ATCC 25196 / NCIMB 11849 / C 71): clpP (Q2Y6J0)
- Nocardia farcinica (strain IFM 10152): clpP1 (Q5Z0M4), clpP2 (Q5Z063), clpP3 (Q5Z062)
- Nostoc sp. (strain PCC 7120 / SAG 25.82 / UTEX 2576): clpP1 (Q8YXH5), clpP2 (Q8YQX8), clpP3 (Q8YP43)
- Novosphingobium aromaticivorans (strain ATCC 700278 / DSM 12444 / CCUG 56034 / CIP 105152 / NBRC 16084 / F199): clpP (Q2G3T3)
- Nuphar advena (Common spatterdock) (Nuphar lutea subsp. advena): clpP (A1XFY0)
- Nymphaea alba (White water-lily) (Castalia alba): clpP (Q6EW27)
- Oceanobacillus iheyensis (strain DSM 14371 / CIP 107618 / JCM 11309 / KCTC 3954 / HTE831): clpP (Q8ENM5)
- Oenothera elata subsp. hookeri (Hooker's evening primrose) (Oenothera hookeri): clpP (Q9MTJ8)
- Oleidesulfovibrio alaskensis (strain ATCC BAA-1058 / DSM 17464 / G20) (Desulfovibrio alaskensis): clpP (Q30Z79)
- Olimarabidopsis pumila (Dwarf rocket) (Arabidopsis griffithiana): clpP (A4QJV6)
- Oltmannsiellopsis viridis (Marine flagellate) (Oltmannsiella viridis): clpP (Q20F17)
- Oryza nivara (Indian wild rice) (Oryza sativa f. spontanea): clpP (Q6ENE9)
- Oryza sativa (Rice): clpP (P0C312)
- Oryza sativa subsp. indica (Rice): clpP (P0C313)
- Oryza sativa subsp. japonica (Rice): clpP (P0C314)
- Ostreococcus tauri (Marine green alga): clpP (Q0P3P4)
- Panax ginseng (Korean ginseng): clpP (Q68RY2)
- Paraburkholderia xenovorans (strain LB400): clpP1 (Q13UT1), clpP2 (Q13Z15)
- Paracidovorax citrulli (strain AAC00-1) (Acidovorax citrulli): clpP (A1TM62)
- Paracoccus denitrificans: clpP (P54414)
- Paramagnetospirillum magneticum (strain ATCC 700264 / AMB-1) (Magnetospirillum magneticum): clpP (Q2W3H9)
- Parasynechococcus marenigrum (strain WH8102): clpP1 (Q7UA36), clpP2 (Q7U6N7), clpP3 (Q7U5Q2)
- Pasteurella multocida (strain Pm70): clpP (Q9CJM2)
- Pectobacterium atrosepticum (strain SCRI 1043 / ATCC BAA-672) (Erwinia carotovora subsp. atroseptica): clpP (Q6D827)
- Pediococcus pentosaceus (strain ATCC 25745 / CCUG 21536 / LMG 10740 / 183-1w): clpP (Q03GX1)
- Pelagibacter ubique (strain HTCC1062): clpP (Q4FM94)
- Pelargonium hortorum (Common geranium) (Pelargonium inquinans x Pelargonium zonale): clpP-A (Q06FP3)
- Pelobacter propionicus (strain DSM 2379 / NBRC 103807 / OttBd1): clpP (A1AN85)
- Pelotomaculum thermopropionicum (strain DSM 13744 / JCM 10971 / SI): clpP (A5D447)
- Phalaenopsis aphrodite subsp. formosana (Moth orchid): clpP (Q3BAL3)
- Phaseolus vulgaris (Kidney bean) (French bean): clpP (A4GGD0)
- Photobacterium profundum (strain SS9): clpP (Q6LNW0)
- Photorhabdus laumondii subsp. laumondii (strain DSM 15139 / CIP 105565 / TT01) (Photorhabdus luminescens subsp. laumondii): clpP (Q7N0L3)
- Physcomitrium patens (Spreading-leaved earth moss) (Physcomitrella patens): clpP (Q6YXM7)
- Pinus contorta (Shore pine) (Lodgepole pine): clpP (P36387)
- Pinus koraiensis (Korean pine): clpP (Q85X43)
- Pinus strobus (Eastern white pine): clpP (P84723)
- Pinus thunbergii (Japanese black pine) (Pinus thunbergiana): clpP (P41609)
- Piper cenocladum (Ant piper): clpP (Q06GN5)
- Platanus occidentalis (Sycamore) (American plane tree): clpP (Q09G21)
- Pleurastrum terricola (Filamentous green alga) (Leptosira terrestris): clpP (A6YG63)
- Populus alba (White poplar): clpP (Q14FD2)
- Populus euphratica (Euphrates poplar): P84982
- Populus trichocarpa (Western balsam poplar) (Populus balsamifera subsp. trichocarpa): clpP (A4GYT6)
- Porphyromonas gingivalis (strain ATCC BAA-308 / W83): clpP (Q7MX09)
- Prochlorococcus marinus (strain MIT 9312): clpP1 (Q31BD5), clpP2 (Q319H4), clpP4 (Q317Y6)
- Prochlorococcus marinus (strain MIT 9313): clpP1 (Q7V992), clpP2 (Q7V8M4), clpP3 (Q7V7R2)
- Prochlorococcus marinus (strain NATL2A): clpP1 (Q46L44), clpP2 (Q46JF7), clpP3 (Q46ID4)
- Prochlorococcus marinus (strain SARG / CCMP1375 / SS120): clpP1 (Q7VC22), clpP2 (Q7VAR9), clpP3 (Q7V9L6)
- Prochlorococcus marinus subsp. pastoris (strain CCMP1986 / NIES-2087 / MED4): clpP1 (Q7V1W0), clpP2 (Q7V0F1), clpP3 (Q7UZK7)
- Proteus mirabilis (strain HI4320): clpP (B4EU53)
- Protochlamydia amoebophila (strain UWE25): clpP1 (Q6ME32), clpP2 (Q6MBE9)
- Pseudoalteromonas atlantica (strain T6c / ATCC BAA-1087): clpP (Q15R46)
- Pseudoalteromonas translucida (strain TAC 125): clpP (Q3IF46)
- Pseudomonas aeruginosa (strain ATCC 15692 / DSM 22644 / CIP 104116 / JCM 14847 / LMG 12228 / 1C / PRS 101 / PAO1): clpP1 (Q9I2U1), clpP2 (Q9HYR9)
- Pseudomonas entomophila (strain DSM 28517 / CCUG 61470 / CECT 7985 / L48): clpP (Q1ICA8)
- Pseudomonas fluorescens (strain ATCC BAA-477 / NRRL B-23932 / Pf-5): clpP (Q4K9J6)
- Pseudomonas fluorescens (strain Pf0-1): clpP (Q3K9W9)
- Pseudomonas fluorescens (strain SBW25): clpP (C3JYK0)
- Pseudomonas putida (strain ATCC 47054 / DSM 6125 / CFBP 8728 / NCIMB 11950 / KT2440): clpP (Q88KJ0)
- Pseudomonas putida (strain ATCC 700007 / DSM 6899 / JCM 31910 / BCRC 17059 / LMG 24140 / F1): clpP (A5W635)
- Pseudomonas putida (strain GB-1): clpP (B0KJG6)
- Pseudomonas putida (strain W619): clpP (B1J692)
- Pseudomonas savastanoi pv. phaseolicola (strain 1448A / Race 6) (Pseudomonas syringae pv. phaseolicola (strain 1448A / Race 6)): clpP (Q48KZ0)
- Pseudomonas syringae pv. syringae (strain B728a): clpP (Q4ZVM7)
- Pseudomonas syringae pv. tomato (strain ATCC BAA-871 / DC3000): clpP (Q87YR6)
- Pseudothermotoga lettingae (strain ATCC BAA-301 / DSM 14385 / NBRC 107922 / TMO) (Thermotoga lettingae): clpP (A8F754)
- Psilotum nudum (Whisk fern) (Lycopodium nudum): clpP (Q8WHZ7)
- Psychrobacter arcticus (strain DSM 17307 / VKM B-2377 / 273-4): clpP (Q4FQB9)
- Psychrobacter cryohalolentis (strain ATCC BAA-1226 / DSM 17306 / VKM B-2378 / K5): clpP (Q1Q8J2)
- Psychromonas ingrahamii (strain DSM 17664 / CCUG 51855 / 37): clpP (A1SUW7)
- Ralstonia nicotianae (strain ATCC BAA-1114 / GMI1000) (Ralstonia solanacearum): clpP (Q8XYP7)
- Ranunculus macranthus (Large buttercup): clpP (A1XGR3)
- Rhizobium etli (strain ATCC 51251 / DSM 11541 / JCM 21823 / NBRC 15573 / CFN 42): clpP1 (Q2KAB9), clpP2 (Q2K9U7), clpP3 (Q2K5Q0)
- Rhizobium johnstonii (strain DSM 114642 / LMG 32736 / 3841) (Rhizobium leguminosarum bv. viciae): clpP1 (Q1MK43), clpP2 (Q1MIM7), clpP3 (Q1MDH4)
- Rhizobium meliloti (strain 1021) (Ensifer meliloti) (Sinorhizobium meliloti): clpP1 (P58277), clpP2 (P58278), clpP3 (Q9X7L1)
- Rhodococcus jostii (strain RHA1): clpP1 (Q0SGZ1), clpP2 (Q0SGZ0), clpP3 (Q0SGJ7), clpP4 (Q0SGJ6)
- Rhodopirellula baltica (strain DSM 10527 / NCIMB 13988 / SH1): clpP1 (Q7UK67), clpP2 (Q7UK66)
- Rhodopseudomonas palustris (strain ATCC BAA-98 / CGA009): clpP (Q6N5L3)
- Rhodopseudomonas palustris (strain BisA53): clpP (Q07NN6)
- Rhodopseudomonas palustris (strain BisB18): clpP (Q215J2)
- Rhodopseudomonas palustris (strain BisB5): clpP (Q135W7)
- Rhodopseudomonas palustris (strain HaA2): clpP (Q2IWZ4)
- Rhodopseudomonas palustris (strain TIE-1): clpP (B3Q7P5)
- Rhodospirillum rubrum (strain ATCC 11170 / ATH 1.1.1 / DSM 467 / LMG 4362 / NCIMB 8255 / S1): clpP (Q2RU45)
- Rickettsia akari (strain Hartford): clpP (A8GNZ4)
- Rickettsia bellii (strain RML369-C): clpP (Q1RJH2)
- Rickettsia canadensis (strain McKiel): clpP (A8EYM5)
- Rickettsia conorii (strain ATCC VR-613 / Malish 7): clpP (Q92HM5)
- Rickettsia felis (strain ATCC VR-1525 / URRWXCal2) (Rickettsia azadi): clpP (Q4ULF0)
- Rickettsia peacockii (strain Rustic): clpP (C4K1D4)
- Rickettsia prowazekii (strain Madrid E): clpP (Q9ZD29)
- Rickettsia rickettsii (strain Sheila Smith): clpP (A8GSH5)
- Rickettsia typhi (strain ATCC VR-144 / Wilmington): clpP (Q68WL5)
- Rippkaea orientalis (strain PCC 8801 / RF-1) (Cyanothece sp. (strain PCC 8801)): clpP (Q93AD7)
- Roseobacter denitrificans (strain ATCC 33942 / OCh 114) (Erythrobacter sp. (strain OCh 114)) (Roseobacter denitrificans): clpP (Q165F9)
- Rubrobacter xylanophilus (strain DSM 9941 / JCM 11954 / NBRC 16129 / PRD-1): clpP (Q1AVS9)
- Ruegeria pomeroyi (strain ATCC 700808 / DSM 15171 / DSS-3) (Silicibacter pomeroyi): clpP (Q5LUQ0)
- Ruegeria sp. (strain TM1040) (Silicibacter sp.): clpP (Q1GGF6)
- Ruminiclostridium cellulolyticum (strain ATCC 35319 / DSM 5812 / JCM 6584 / H10) (Clostridium cellulolyticum): clpP (B8I8F5)
- Ruthia magnifica subsp. Calyptogena magnifica: clpP (A1AVN6)
- Saccharophagus degradans (strain 2-40 / ATCC 43961 / DSM 17024): clpP (Q21KA9)
- Saccharum hybrid (Sugarcane): clpP (Q6L377)
- Saccharum officinarum (Sugarcane): clpP (Q6ENT9)
- Salinibacter ruber (strain DSM 13855 / M31): clpP1 (Q2S2L8), clpP2 (Q2RZ59)
- Salmonella choleraesuis (strain SC-B67): clpP (Q57SB5)
- Salmonella enteritidis PT4 (strain P125109): clpP (B5QTJ6)
- Salmonella heidelberg (strain SL476): clpP (B4T9E3)
- Salmonella newport (strain SL254): clpP (B4SWU1)
- Salmonella paratyphi A (strain AKU_12601): clpP (B5BD83)
- Salmonella paratyphi A (strain ATCC 9150 / SARB42): clpP (Q5PFN4)
- Salmonella schwarzengrund (strain CVM19633): clpP (B4TMC6)
- Salmonella typhi: clpP (P0A1D8)
- Salmonella typhimurium (strain LT2 / SGSC1412 / ATCC 700720): clpP (P0A1D7)
- Shewanella amazonensis (strain ATCC BAA-1098 / SB2B): clpP (A1S4X5)
- Shewanella baltica (strain OS155 / ATCC BAA-1091): clpP (A3D305)
- Shewanella baltica (strain OS185): clpP (A6WLQ1)
- Shewanella baltica (strain OS195): clpP (A9KWH7)
- Shewanella baltica (strain OS223): clpP (B8E5E9)
- Shewanella denitrificans (strain OS217 / ATCC BAA-1090 / DSM 15013): clpP (Q12LA1)
- Shewanella frigidimarina (strain NCIMB 400): clpP (Q07ZX8)
- Shewanella halifaxensis (strain HAW-EB4): clpP (B0TLU9)
- Shewanella loihica (strain ATCC BAA-1088 / PV-4): clpP (A3QFX6)
- Shewanella oneidensis (strain ATCC 700550 / JCM 31522 / CIP 106686 / LMG 19005 / NCIMB 14063 / MR-1): clpP (Q8EG19)
- Shewanella pealeana (strain ATCC 700345 / ANG-SQ1): clpP (A8H614)
- Shewanella piezotolerans (strain WP3 / JCM 13877): clpP (B8CRF7)
- Shewanella putrefaciens (strain CN-32 / ATCC BAA-453): clpP (A4Y5I2)
- Shewanella sediminis (strain HAW-EB3): clpP (A8FTH9)
- Shewanella sp. (strain ANA-3): clpP (A0KYL9)
- Shewanella sp. (strain MR-4): clpP (Q0HHA1)
- Shewanella sp. (strain MR-7): clpP (Q0HTK7)
- Shewanella sp. (strain W3-18-1): clpP (A1RL89)
- Shewanella woodyi (strain ATCC 51908 / MS32): clpP (B1KLT7)
- Shigella boydii serotype 4 (strain Sb227): clpP (Q325G4)
- Shigella dysenteriae serotype 1 (strain Sd197): clpP (Q32JJ3)
- Shigella flexneri: clpP (P0A6H0)
- Shigella flexneri serotype 5b (strain 8401): clpP (Q0T7E6)
- Shigella sonnei (strain Ss046): clpP (Q3Z4W6)
- Shouchella clausii (strain KSM-K16) (Alkalihalobacillus clausii): clpP1 (Q5WLZ7), clpP2 (Q5WDK0)
- Sodalis glossinidius (strain morsitans): clpP (Q2NV79)
- Solanum bulbocastanum (Ornamental nightshade): clpP (Q2MIG3)
- Solanum lycopersicum (Tomato) (Lycopersicon esculentum): clpP (Q2MI76)
- Solanum tuberosum (Potato): clpP (Q27S24)
- Solidesulfovibrio magneticus (strain ATCC 700980 / DSM 13731 / RS-1) (Desulfovibrio magneticus): clpP (C4XH03)
- Sorghum bicolor (Sorghum) (Sorghum vulgare): clpP (A1E9U9)
- Sphingopyxis alaskensis (strain DSM 13593 / LMG 18877 / RB2256) (Sphingomonas alaskensis): clpP (Q1GPH5)
- Spinacia oleracea (Spinach): clpP (Q9M3K5)
- Staphylococcus aureus (strain COL): clpP (Q5HHQ0)
- Staphylococcus aureus (strain JH1): clpP (A6TZP7)
- Staphylococcus aureus (strain JH9): clpP (A5IQX2)
- Staphylococcus aureus (strain MRSA252): clpP (Q6GIM3)
- Staphylococcus aureus (strain MSSA476): clpP (Q6GB62)
- Staphylococcus aureus (strain MW2): clpP (P63786)
- Staphylococcus aureus (strain Mu3 / ATCC 700698): clpP (A7WZR9)
- Staphylococcus aureus (strain Mu50 / ATCC 700699): clpP (P63785)
- Staphylococcus aureus (strain N315): clpP (P99089)
- Staphylococcus aureus (strain NCTC 8325 / PS 47): clpP (Q2G036)
- Staphylococcus aureus (strain Newman): clpP (A6QF76)
- Staphylococcus aureus (strain USA300 / TCH1516): clpP (A8Z045)
- Staphylococcus aureus (strain USA300): clpP (Q2FIM5)
- Staphylococcus aureus (strain bovine RF122 / ET3-1): clpP (Q2YSF8)
- Staphylococcus carnosus (strain TM300): clpP (B9DJL4)
- Staphylococcus epidermidis (strain ATCC 12228 / FDA PCI 1200): clpP (Q8CTE0)
- Staphylococcus epidermidis (strain ATCC 35984 / DSM 28319 / BCRC 17069 / CCUG 31568 / BM 3577 / RP62A): clpP (Q5HQW0)
- Staphylococcus haemolyticus (strain JCSC1435): clpP (Q4L4J5)
- Staphylococcus saprophyticus subsp. saprophyticus (strain ATCC 15305 / DSM 20229 / NCIMB 8711 / NCTC 7292 / S-41): clpP (Q49VZ2)
- Staurastrum punctulatum (Green alga) (Cosmoastrum punctulatum): clpP (Q32RU0)
- Stenotrophomonas maltophilia (strain K279a): clpP (B2FQR2)
- Streptococcus agalactiae serotype III (strain NEM316): clpP (Q8E3X0)
- Streptococcus agalactiae serotype Ia (strain ATCC 27591 / A909 / CDC SS700): clpP (Q3JZV0)
- Streptococcus agalactiae serotype V (strain ATCC BAA-611 / 2603 V/R): clpP (Q8DYA5)
- Streptococcus equi subsp. equi (strain 4047): clpP (C0M7M8)
- Streptococcus equi subsp. zooepidemicus (strain H70): clpP (C0MGT5)
- Streptococcus gordonii (strain Challis / ATCC 35105 / BCRC 15272 / CH1 / DL1 / V288): clpP (A8AYP9)
- Streptococcus mutans serotype c (strain ATCC 700610 / UA159): clpP (Q8DST7)
- Streptococcus pneumoniae (strain 70585): clpP (C1C691)
- Streptococcus pneumoniae (strain ATCC 700669 / Spain 23F-1): clpP (B8ZN39)
- Streptococcus pneumoniae (strain ATCC BAA-255 / R6): clpP (P63788)
- Streptococcus pneumoniae (strain CGSP14): clpP (B2INC9)
- Streptococcus pneumoniae (strain Hungary19A-6): clpP (B1IAS4)
- Streptococcus pneumoniae (strain JJA): clpP (C1CD96)
- Streptococcus pneumoniae (strain P1031): clpP (C1CJJ5)
- Streptococcus pneumoniae (strain Taiwan19F-14): clpP (C1CQK8)
- Streptococcus pneumoniae serotype 2 (strain D39 / NCTC 7466): clpP (Q04LF4)
- Streptococcus pneumoniae serotype 4 (strain ATCC BAA-334 / TIGR4): clpP (P63787)
- Streptococcus pyogenes serotype M1: clpP (P69884)
- Streptococcus pyogenes serotype M12 (strain MGAS2096): clpP (Q1JDA9)
- Streptococcus pyogenes serotype M12 (strain MGAS9429): clpP (Q1JN83)
- Streptococcus pyogenes serotype M18 (strain MGAS8232): clpP (P69886)
- Streptococcus pyogenes serotype M2 (strain MGAS10270): clpP (Q1JID4)
- Streptococcus pyogenes serotype M28 (strain MGAS6180): clpP (Q48V25)
- Streptococcus pyogenes serotype M3 (strain ATCC BAA-595 / MGAS315): clpP (P0DA34)
- Streptococcus pyogenes serotype M3 (strain SSI-1): clpP (P0DA35)
- Streptococcus pyogenes serotype M4 (strain MGAS10750): clpP (Q1J887)
- Streptococcus pyogenes serotype M49 (strain NZ131): clpP (B5XJZ8)
- Streptococcus pyogenes serotype M5 (strain Manfredo): clpP (A2RG72)
- Streptococcus pyogenes serotype M6 (strain ATCC BAA-946 / MGAS10394): clpP (Q5XDM4)
- Streptococcus salivarius: clpP (P36398)
- Streptococcus sanguinis (strain SK36): clpP (A3CPK8)
- Streptococcus suis (strain 98HAH33): clpP (A4W2X9)
- Streptococcus thermophilus (strain ATCC BAA-250 / LMG 18311): clpP (Q5M5U4)
- Streptococcus thermophilus (strain ATCC BAA-491 / LMD-9): clpP (Q03M78)
- Streptococcus thermophilus (strain CNRZ 1066): clpP (Q5M1A8)
- Streptococcus uberis (strain ATCC BAA-854 / 0140J): clpP (B9DTU8)
- Streptomyces avermitilis (strain ATCC 31267 / DSM 46492 / JCM 5070 / NBRC 14893 / NCIMB 12804 / NRRL 8165 / MA-4680): clpP1 (Q82NZ4), clpP2 (Q82NZ3), clpP3 (Q82CA6), clpP4 (Q82CA5), clpP5 (Q826S4)
- Streptomyces coelicolor (strain ATCC BAA-471 / A3(2) / M145): clpP1 (Q9F315), clpP2 (Q9ZH58), clpP3 (Q9X7R9)
- Sulfurimonas denitrificans (strain ATCC 33889 / DSM 1251) (Thiomicrospira denitrificans (strain ATCC 33889 / DSM 1251)): clpP (Q30NX1)
- Sulfurovum sp. (strain NBC37-1): clpP (A6Q675)
- Symbiobacterium thermophilum (strain DSM 24528 / JCM 14929 / IAM 14863 / T): clpP1 (Q67SK0), clpP2 (Q67QZ4)
- Synechococcus elongatus (strain ATCC 33912 / PCC 7942 / FACHB-805) (Anacystis nidulans R2): clpP1 (P54415), clpP2 (O34125), clpP3 (Q9L4P3)
- Synechococcus sp. (strain ATCC 27144 / PCC 6301 / SAUG 1402/1) (Anacystis nidulans): clpP1 (Q5N665), clpP2 (Q5N1Q7), clpP3 (Q5N1P6)
- Synechococcus sp. (strain CC9605): clpP1 (Q3ANI8), clpP2 (Q3AJN8), clpP3 (Q3ALC4)
- Synechococcus sp. (strain CC9902): clpP1 (Q3AY04), clpP2 (Q3B0U1), clpP3 (Q3AVC3)
- Synechococcus sp. (strain JA-2-3B'a(2-13)) (Cyanobacteria bacterium Yellowstone B-Prime): clpP1 (Q2JHM1), clpP2 (Q2JIP1)
- Synechococcus sp. (strain JA-3-3Ab) (Cyanobacteria bacterium Yellowstone A-Prime): clpP1 (Q2JWJ1), clpP2 (Q2JV68)
- Synechocystis sp. (strain ATCC 27184 / PCC 6803 / Kazusa): clpP1 (P54416), clpP2 (Q59993), clpP3 (P74467)
- Syntrophobacter fumaroxidans (strain DSM 10017 / MPOB): clpP (A0LEF1)
- Syntrophomonas wolfei subsp. wolfei (strain DSM 2245B / Goettingen): clpP (Q0AWF0)
- Syntrophotalea carbinolica (strain DSM 2380 / NBRC 103641 / GraBd1) (Pelobacter carbinolicus): clpP (Q3A3X5)
- Syntrophus aciditrophicus (strain SB): clpP (Q2LTK5)
- Teredinibacter turnerae (strain ATCC 39867 / T7901): clpP (C5BTJ0)
- Thermoanaerobacter pseudethanolicus (strain ATCC 33223 / 39E) (Clostridium thermohydrosulfuricum): clpP (B0KBA4)
- Thermoanaerobacter sp. (strain X514): clpP (B0K533)
- Thermobifida fusca (strain YX): clpP1 (Q47MU3), clpP2 (Q47MU2)
- Thermodesulfovibrio yellowstonii (strain ATCC 51303 / DSM 11347 / YP87): clpP (B5YI38)
- Thermosynechococcus vestitus (strain NIES-2133 / IAM M-273 / BP-1): clpP1 (Q8DLI2), clpP2 (Q8DJZ9)
- Thermotoga maritima (strain ATCC 43589 / DSM 3109 / JCM 10099 / NBRC 100826 / MSB8): clpP (Q9WZF9)
- Thermotoga petrophila (strain ATCC BAA-488 / DSM 13995 / JCM 10881 / RKU-1): clpP (A5IJ91)
- Thermotoga sp. (strain RQ2): clpP (B1L812)
- Thermus thermophilus (strain ATCC 27634 / DSM 579 / HB8): clpP (Q5SKM8)
- Thermus thermophilus (strain ATCC BAA-163 / DSM 7039 / HB27): clpP (Q72L15)
- Thiobacillus denitrificans (strain ATCC 25259 / T1): clpP (Q3SI98)
- Treponema denticola (strain ATCC 35405 / DSM 14222 / CIP 103919 / JCM 8153 / KCTC 15104): clpP1 (Q73M38), clpP2 (Q73JM9)
- Treponema pallidum (strain DSM 117211 / Nichols): clpP1 (O83520), clpP2 (O84003)
- Trichlorobacter lovleyi (strain ATCC BAA-1151 / DSM 17278 / SZ) (Geobacter lovleyi): clpP (B3E1Z4)
- Trichormus variabilis (strain ATCC 29413 / PCC 7937) (Anabaena variabilis): clpP1 (Q3MFR5), clpP2 (Q3MDK7), clpP3 (Q3M726)
- Triticum aestivum (Wheat): clpP (P24064)
- Tropheryma whipplei (strain TW08/27) (Whipple's bacillus): clpP1 (Q83I19), clpP2 (Q83I18)
- Tropheryma whipplei (strain Twist) (Whipple's bacillus): clpP1 (Q83G49), clpP2 (Q83G48)
- Tupiella akineta (Green alga) (Pseudendoclonium akinetum): clpP (Q3ZJ12)
- Variovorax paradoxus (strain S110): clpP (C5CJT4)
- Verminephrobacter eiseniae (strain EF01-2): clpP (A1WR17)
- Vesicomyosocius okutanii subsp. Calyptogena okutanii (strain HA): clpP (A5CXJ8)
- Vibrio atlanticus (strain LGP32) (Vibrio splendidus (strain Mel32)): clpP (B7VI00)
- Vibrio campbellii (strain ATCC BAA-1116): clpP (A7MV87)
- Vibrio cholerae serotype O1 (strain ATCC 39315 / El Tor Inaba N16961): clpP (Q9KQS6)
- Vibrio cholerae serotype O1 (strain ATCC 39541 / Classical Ogawa 395 / O395): clpP (A5F6X0)
- Vibrio cholerae serotype O1 (strain M66-2): clpP (C3LNM6)
- Vibrio parahaemolyticus serotype O3:K6 (strain RIMD 2210633): clpP (Q87R80)
- Vibrio vulnificus (strain CMCP6): clpP (Q8DG26)
- Vibrio vulnificus (strain YJ016): clpP (Q7MMG7)
- Vitis vinifera (Grape): clpP (Q0ZIZ4)
- Wigglesworthia glossinidia brevipalpis: clpP (Q8D346)
- Wolbachia pipientis subsp. Culex pipiens (strain wPip): clpP (B3CLB1)
- Wolbachia pipientis wMel: clpP (Q73I59)
- Wolbachia sp. subsp. Brugia malayi (strain TRS): clpP (Q5GS83)
- Wolbachia sp. subsp. Drosophila simulans (strain wRi): clpP (C0R2W3)
- Wolinella succinogenes (strain ATCC 29543 / DSM 1740 / CCUG 13145 / JCM 31913 / LMG 7466 / NCTC 11488 / FDC 602W) (Vibrio succinogenes): clpP (Q7M7M3)
- Xanthobacter versatilis: clpP (A7ILC6)
- Xanthomonas campestris pv. campestris (strain 8004): clpP (Q4URL4)
- Xanthomonas campestris pv. campestris (strain ATCC 33913 / DSM 3586 / NCPPB 528 / LMG 568 / P 25): clpP (Q8PBY6)
- Xanthomonas campestris pv. campestris (strain B100): clpP (B0RTF7)
- Xanthomonas citri pv. citri (strain 306): clpP (Q8PNI5)
- Xanthomonas euvesicatoria pv. vesicatoria (strain 85-10) (Xanthomonas campestris pv. vesicatoria): clpP (Q3BWQ1)
- Xanthomonas oryzae pv. oryzae (strain KACC10331 / KXO85): clpP (Q5H434)
- Xanthomonas oryzae pv. oryzae (strain MAFF 311018): clpP (Q2P6Z0)
- Xanthomonas oryzae pv. oryzae (strain PXO99A): clpP (B2SMI3)
- Xylella fastidiosa (strain 9a5c): clpP (Q9PE41)
- Xylella fastidiosa (strain M12): clpP (B0U5N1)
- Xylella fastidiosa (strain M23): clpP (B2I8K3)
- Xylella fastidiosa (strain Temecula1 / ATCC 700964): clpP (Q87E51)
- Yersinia enterocolitica: clpP (Q60107)
- Yersinia enterocolitica serotype O:8 / biotype 1B (strain NCTC 13174 / 8081): clpP (A1JNN2)
- Yersinia pestis: clpP (Q8ZC65)
- Yersinia pestis (strain Pestoides F): clpP (A4TPE3)
- Yersinia pestis bv. Antiqua (strain Antiqua): clpP (Q1C4K8)
- Yersinia pestis bv. Antiqua (strain Nepal516): clpP (Q1CL65)
- Yersinia pseudotuberculosis serotype I (strain IP32953): clpP (Q66DT4)
- Yersinia pseudotuberculosis serotype O:1b (strain IP 31758): clpP (A7FLC4)
- Zea mays (Maize): clpP (P26567)
- Zygnema circumcarinatum (Green alga): clpP (Q32RQ7)
- Zymomonas mobilis subsp. mobilis (strain ATCC 31821 / ZM4 / CP4): clpP (Q5NNY8)
